Relations of Homo sapiens RNU6-1004P in Comparative Toxicogenomics Database, through Pathway Commons

RNU6-1004P is affected by Glyphosate [PMID 28711546].